LTN1
Type: protein
Organism: Homo sapiens
Identifier: O94822
Protein name: E3 ubiquitin-protein ligase listerin

Curated causal relations that act on it:
1. Ub:E2 (complex: E2 conjugating enzyme, Ubiquitin) up-regulates the activity of LTN1 by ubiquitination.
  Evidence (PMID 34199813; Homo sapiens): The ubiquitination process is mediated sequentially by three classes of enzymes consisting of a Ub-activating enzyme E1, a Ub-conjugating enzyme E2, and a Ub ligase E3. Ub is first activated by E1 in an adenosine 5′-triphosphate (ATP)-dependent manner t